3-(3-pyridinyl)-1-(4-pyridinyl)-2-propen-1-one
Mus musculus, Comparative Toxicogenomics Database, MeSH C527590

Interactions in context:
- 3-(3-pyridinyl)-1-(4-pyridinyl)-2-propen-1-one inhibits the reaction [Lipopolysaccharides results in increased expression of BAX protein] (PMID 30776389)
- 3-(3-pyridinyl)-1-(4-pyridinyl)-2-propen-1-one inhibits the reaction [Lipopolysaccharides results in decreased expression of BCL2 protein] (PMID 30776389)
- 3-(3-pyridinyl)-1-(4-pyridinyl)-2-propen-1-one inhibits the reaction [Lipopolysaccharides results in increased cleavage of CASP3 protein] (PMID 30776389)
- 3-(3-pyridinyl)-1-(4-pyridinyl)-2-propen-1-one inhibits the reaction [Lipopolysaccharides results in increased cleavage of CASP8 protein] (PMID 30776389)
- 3-(3-pyridinyl)-1-(4-pyridinyl)-2-propen-1-one inhibits the reaction [Lipopolysaccharides results in increased secretion of IL1B protein] (PMID 30776389)
- 3-(3-pyridinyl)-1-(4-pyridinyl)-2-propen-1-one inhibits the reaction [Lipopolysaccharides results in increased secretion of IL6 protein] (PMID 30776389)
- 3-(3-pyridinyl)-1-(4-pyridinyl)-2-propen-1-one inhibits the reaction [Lipopolysaccharides results in increased degradation of NFKBIA protein] (PMID 30776389)
- 3-(3-pyridinyl)-1-(4-pyridinyl)-2-propen-1-one inhibits the reaction [Lipopolysaccharides results in increased phosphorylation of and affects the localization of RELA protein] (PMID 30776389)
- 3-(3-pyridinyl)-1-(4-pyridinyl)-2-propen-1-one inhibits the reaction [Lipopolysaccharides results in increased secretion of TNF protein] (PMID 30776389)

Effects on cell and tissue processes:
- 3-(3-pyridinyl)-1-(4-pyridinyl)-2-propen-1-one inhibits the reaction [Lipopolysaccharides results in increased apoptotic process], in Myocardium (PMID 30776389)
- 3-(3-pyridinyl)-1-(4-pyridinyl)-2-propen-1-one inhibits the reaction [Lipopolysaccharides results in increased leukocyte migration involved in inflammatory response], in Heart (PMID 30776389)
- 3-(3-pyridinyl)-1-(4-pyridinyl)-2-propen-1-one inhibits the reaction [Lipopolysaccharides results in increased necrotic cell death], in Myocardium (PMID 30776389)
